Possible Homo sapiens genes, matched automatically to the figure's text: WLS, NDFIP1, ARC

Caption: Strategies for engineering EVs to load proteins and nucleic acids, enabled by genetic modulation of EVs‐associated sorting processes. (A) Protein cargo loading strategies. Dashed arrows denote processes not explicitly demonstrated in the referenced studies. (i) Classical scaffold‐mediated loading strategies illustrated using CD63 as an example, in which a protein of interest (POI) is fused to an EV‐enriched scaffold that localizes to MVB membranes and escorts the POI into EVs. (ii) Controlled release strategies, exemplified here by the CD63‐intein‐cargo design, where the pH‐sensitive intein undergoes autocleavage in the acidic MVB environment and detaches the POI from the membrane anchor so that it can be released into the EVs lumen [26]. (iii) Lipidation‐based tag loading strategies in which short lipidation motifs are fused to the POI, leading the lipid‐modified protein to associate with plasma‐membrane lipid rafts and become incorporated into EVs [32]. (iv) WW‐tag‐mediated loading strategies in which a POI fused to a WW motif is recognized by the adaptor Ndfip1, which then recruits Nedd4 family E3 ligases and engages ESCRT machinery to direct the POI into EVs [33]. (v) LAMP2A‐mediated loading strategies in which cargos with KFERQ‐like motifs are recognized by HSC70 and captured by LAMP2A at the endosomal membrane for loading into ILVs [12]. (vi) Fusion‐independent loading strategies exemplified by the WLS‐mediated strategy, in which WLS binds WNT through its natural chaperone function and escorts unmodified WNT into EVs without requiring direct fusion to the POI [34]. (B) miRNA loading strategies. (i) Lentiviral‐mediated delivery of miRNA mimics into parental cells, in which the exogenously introduced miRNAs follow endogenous trafficking pathways and passively enrich in EVs [35]. (ii) Scaffold‐RBPs fusion‐based loading strategies in which an EV‐localized scaffold is fused to RBPs, allowing the RBPs to bind miRNAs containing their cognate recognition sequences and guide them into EVs [36, 37]. (iii) EVs‐enrichment motif‐guided loading strategies in which these motifs are artificially incorporated into target miRNAs, enabling sorting RBPs to recognize them and drive engineered miRNAs packaging into EVs [17]. (iv) RBPs‐overexpression loading strategies in which parental cells overexpress specific sorting RBPs, leading the RBPs to capture their endogenous target miRNAs and promote their accumulation in EVs [16, 38]. (C) mRNA loading strategies. (i) Plasmid or lentiviral‐mediated expression of target mRNAs in parental cells, where the increased intracellular abundance results in passive incorporation of the transcript into EVs [39]. (ii) Scaffold‐RBPs fusion‐based loading strategies in which an EV‐enriched scaffold is fused to an RBP that recognizes defined sequence elements within the target mRNA, thereby directing the RBP‐mRNA complex into EVs [40, 41, 42]. (iii) Arc‐based capsid loading strategies in which mRNAs containing the ASU stabilizing motif are selectively bound by self‐assembling Arc capsid structures and efficiently packaged into engineered EVs [43]. (D) Cas9 RNP loading strategies. (i) RBPs‐guided loading strategies for the CRISPR/dCas9 system, in which a scaffold‐RBP fusion recruits tagged dCas9 mRNA into EVs, enabling intracellular translation and RNP assembly in recipient cells [36]. (ii) RBPs‐guided loading strategies via single‐guide RNA (sgRNA recognition, in which an sgRNA engineered with an RBP‐binding motif associates with the scaffold‐fused RBPs, leading to the loading of the pre‐assembled Cas9 RNP into EVs [44]. (iii) Fusion‐ or tag‐based loading in which Cas9 protein is directly fused to EV‐enriching scaffolds or recruitment tags, exemplified by CD63‐intein‐Cas9, [26] BASP1‐Cas9 fusion [45], and ABI‐tagged Cas9 [46], enabling efficient encapsulation of Cas9 RNPs into EVs
Paper: Endogenous Engineering Reprograms Extracellular Vesicles for Enhanced Therapeutic Function. Jinghui Wang, et al. Adv Sci (Weinh). 2026 Jun;13(36). PMC13317699, F2
Pathway figure: Strategies for engineering EVs to load proteins and nucleic acids, enabled by genetic modulation of EVs‐associated sorting processes
